Nicotine metabolism
Bos taurus pathway, WikiPathways WP3185
This pathway was inferred from Homo sapiens pathway WP1600 with a 87.0% conversion rate.
Classified as: hepatocyte; nicotine drug pathway

This pathway shows metabolism of nicotine in human liver including all the candidate genes which may be responsible. Nicotine is extensively metabolized to a number of metabolites in liver. Quantitatively, the most important metabolite of nicotine in most mammalian species is cotinine. In humans, about 70 to 80% of nicotine is converted to cotinine. This transformation involves two steps. The first is mediated by the cytochrome P450 system (mainly CYP2A6 and CYP2B6) to produce nicotine iminium ion. Both of these genes have polymorphisms that can effect this process, for more details see VIP gene information for CYP2A6 and CYP2B6. The second step is catalyzed by aldehyde oxidase (AOX). Nicotine N'-oxide (NNO) is another primary metabolite of nicotine, although only about 4-7% of nicotine absorbed by smokers is metabolized via this route. The conversion of nicotine to NNO involves a flavin-containing monooxygenase 3 (FMO3). It appears that NNO is not further metabolized to any significant extent, except by reduction back to nicotine, which may lead to recycling of nicotine in the body. Nicotine glucuronidation results in an N-quaternary glucuronide in humans. This reaction is catalyzed by uridine diphosphate-glucuronosyltransferase (UGT) enzyme(s) producing Nicotine-Gluc. Recent in vitro experiments suggest that UGT2B10 may be the primary enzyme in liver responsible for this conversion and that gene polymorphisms may influence this. About 3-5% of nicotine is converted to Nicotine-Gluc and excreted in urine in humans. Conversion of nicotine to nornicotine in humans has been demonstrated, and this process has been shown to be mediated by cytochrome P450 system in rabbits.

A number of cotinine metabolites have also been structurally characterized. Indeed, it appears that most of the reported urinary metabolites of nicotine are derived from cotinine. 3'-Hydroxycotinine (3HC) is the main nicotine metabolite detected in smokers' urine. It is also excreted as a glucuronide conjugate (3HC-Gluc). 3HC and 3HC-Gluc account for 40-60% of the nicotine dose in urine. As with NNO, cotinine N-oxide (CNO) can be reduced back to the parent amine in vivo as evidenced by a study in rabbits. Studies with CYP enzyme inhibitors in hamster and guinea pig liver microsomes show, that unlike NNO, CNO is formed by CYP enzymes. Norcotinine has been detected in smokers' urine (about 1% of total nicotine and metabolites). Two pathways for its formation are possible, demethylation of cotinine or oxidative metabolism of nornicotine. Animal and human studies have demonstrated the existence of both of these pathways.

There are additional important metabolites of nicotine that are not formed to any great extent endogenously as shown by experiments with nicotine patches as the drug delivery method, but are formed during the tobacco smoking process. The most well characterized as carcinogens so far are NNK (4-(methylnitrosamino)1(3-pyridyl)-1-butanone) and NNAL (4-(methylnitrosamino)1(3-pyridyl)-1-butanol). Although not depicted here these carcinogens are also metabolized by some of the same enzymes that metabolise nicotine including CYP2A6, UGT2B10, UGT1A4 and CYP2A13.

Sources: PharmGKB:Nicotine in Dopaminergic Neurons, Wikipedia:Nicotine

Steps of the pathway (the order is not curated; it follows the arrows of the diagram):
1. Nicotine leads to Nicotine-N-oxide (catalysed by FMO3)
2. Nicotine leads to Nicotine-Gluc (catalysed by (UGT1A4, UGT1A9))
3. Nicotine leads to Nornicotine
4. Nicotine leads to Nicotine iminium ion (catalysed by (CYP2B6, CYP2A6 (CYP2A13)))
5. Nicotine-N-oxide leads to Nicotine-N-oxide
6. Nicotine-N-oxide leads to Nicotine
7. Nicotine-Gluc leads to Nicotine-Gluc
8. Nornicotine leads to Nornicotine
9. Nicotine iminium ion leads to Cotinine (catalysed by AOX1)
10. Cotinine leads to Nornicotine (catalysed by CYP2A6 (CYP2A13))
11. Cotinine leads to Cotinineglucuronide (catalysed by (UGT1A4, UGT1A9))
12. Cotinine leads to 3'-Hydroxycotinine (catalysed by CYP2A6 (CYP2A13))
13. Cotinine leads to Cotinine N-oxide
14. Cotinine leads to 5'-Hydroxycotinine (catalysed by CYP2A6 (CYP2A13))
15. Cotinine leads to Cotinine
16. Cotinineglucuronide leads to Cotinineglucuronide
17. 3'-Hydroxycotinine leads to 3'-Hydroxycotinine glucuronide
18. 3'-Hydroxycotinine leads to 3'-Hydroxycotinine
19. 3'-Hydroxycotinine glucuronide leads to 3'-Hydroxycotinine glucuronide
20. Cotinine N-oxide leads to Cotinine N-oxide
21. 5'-Hydroxycotinine leads to 5'-Hydroxycotinine

Gene products (5): CYP2B6, FMO3, CYP2A13, UGT1A4, AOX1

Small molecules: 3'-Hydroxycotinine (HMDB0001390), Cotinine (HMDB0001046), 3'-Hydroxycotinine glucuronide (HMDB0001204), 5'-Hydroxycotinine (HMDB0001427), Nicotine-Gluc (HMDB0001272), Nornicotine (HMDB0001126), Nicotine-N-oxide (HMDB0001497), Nicotine (HMDB0001934), Cotinine N-oxide (HMDB0001411), Nicotine iminium ion (HMDB0001010), Cotinineglucuronide (HMDB0001013)

Diagram labels: Liver cell